Pathway figure: Impact of increased intracellular zinc on signaling pathways in T cells
Paper: Increase of Intracellular Zinc Levels Rather Than Zinc Influx Inhibits Interleukin‐2 Production in Zinc Supplemented Jurkat Cells. Christian M. Sobernig, et al. Cell Biochem Funct. 2025 Jul 02;43(7). PMC12223474, F8

Caption: The impact of increased intracellular zinc on signaling pathways in T cells. Schematic view of the effects of zinc on IL‐2 related pathways. The inhibitory effect of zinc on pNFAT is represented by the red bar. Solid‐lined arrows indicate an activating impact. Dotted arrows indicate translocation of calcium or signaling molecules within the cell. The curved arrow indicates dephosphorylation of pNFAT. Upward arrow indicates an increased intracellular concentration of Zn2+, with a concurrent decrease in IL‐2 production, indicated by the downward arrow. The question mark indicates a possible additional signaling molecule which would be affected by zinc
